# GRK1 (G protein-coupled receptor kinase 1)

Organism: Homo sapiens
Source: iPTMnet

Substrates (phosphorylation sites) (2):
- GRK1 (G protein-coupled receptor kinase 1): S21 (HPRD); S491 (HPRD); T492 (HPRD); S21 (UniProt); PMID 1527025, 15946941
- RHO (rhodopsin): S334 (HPRD); S338 (HPRD); S343 (HPRD); PMID 11498053, 11910029, 8617805, 9099669
